Steroid metabolism in Saimiri sciureus (Common squirrel monkey)

Class: Steroid metabolism

Member: 11-beta-hydroxysteroid dehydrogenase 1, gene HSD11B1, UniProt Q29608, EC 1.1.1.146, 1.1.1.201
  an 11beta-hydroxysteroid + NADP(+) <=> an 11-oxosteroid + NADPH + H(+) [RHEA:11388] PMID:8319583
  cortisone + NADPH + H(+) <=> cortisol + NADP(+) [RHEA:68616] PMID:8319583
  corticosterone + NADP(+) <=> 11-dehydrocorticosterone + NADPH + H(+) [RHEA:42200]
  a 7-oxosteroid + NADPH + H(+) => a 7beta-hydroxysteroid + NADP(+) [RHEA:20233]
  7-oxocholesterol + NADPH + H(+) => 7beta-hydroxycholesterol + NADP(+) [RHEA:68656]
  7-oxolithocholate + NADPH + H(+) => chenodeoxycholate + NADP(+) [RHEA:53820]
  7-oxolithocholate + NADPH + H(+) => ursodeoxycholate + NADP(+) [RHEA:47540]
  7-oxoglycolithocholate + NADPH + H(+) => glycochenodeoxycholate + NADP(+) [RHEA:65056]
  7-oxotaurolithocholate + NADPH + H(+) => taurochenodeoxycholate + NADP(+) [RHEA:65060]
  7-oxotaurolithocholate + NADPH + H(+) => tauroursodeoxycholate + NADP(+) [RHEA:68980]
  7-oxoglycolithocholate + NADPH + H(+) => glycoursodeoxycholate + NADP(+) [RHEA:68976]
  7-oxopregnenolone + NADPH + H(+) => 7beta-hydroxypregnenolone + NADP(+) [RHEA:69436]
  3beta,7alpha-dihydroxyandrost-5-en-17-one + NADP(+) => 3beta-hydroxy-5-androstene-7,17-dione + NADPH + H(+) [RHEA:69440]
  3beta-hydroxy-5-androstene-7,17-dione + NADPH + H(+) => 3beta,7beta-dihydroxyandrost-5-en-17-one + NADP(+) [RHEA:69452]
  3beta-hydroxy-5alpha-androstane-7,17-dione + NADPH + H(+) => 3beta,7beta-dihydroxy-5alpha-androstan-17-one + NADP(+) [RHEA:69456]
  11beta-hydroxyandrost-4-ene-3,17-dione + NADP(+) <=> androst-4-ene-3,11,17-trione + NADPH + H(+) [RHEA:86411]
  11beta,17beta-dihydroxyandrost-4-ene-3-one + NADP(+) <=> 17beta-hydroxyandrost-4-ene-3,11-dione + NADPH + H(+) [RHEA:86451]
  Location: Endoplasmic reticulum membrane; Single-pass type II membrane protein
  Function: Controls the reversible conversion of biologically active glucocorticoids such as cortisone to cortisol, and 11-dehydrocorticosterone to corticosterone in the presence of NADP(H) (PubMed:8319583). Participates in the corticosteroid receptor-mediated anti-inflammatory response, as well as metabolic and homeostatic processes (PubMed:8319583). Bidirectional in vitro, predominantly functions as a reductase in vivo, thereby increasing the concentration of active glucocorticoids (PubMed:8319583). It has broad substrate specificity, besides glucocorticoids, it accepts other steroid and sterol substrates. Interconverts 7-oxo- and 7-hydroxy-neurosteroids such as 7-oxopregnenolone and 7beta-hydroxypregnenolone, 7-oxodehydroepiandrosterone (3beta-hydroxy-5-androstene-7,17-dione) and 7beta-hydroxydehydroepiandrosterone (3beta,7beta-dihydroxyandrost-5-en-17-one), among others (By similarity). Catalyzes the stereo-specific conversion of the major dietary oxysterol, 7-ketocholesterol (7-oxocholesterol), into the more polar 7-beta-hydroxycholesterol metabolite. 7-oxocholesterol is one of the most important oxysterols, it participates in several events such as induction of apoptosis, accumulation in atherosclerotic lesions, lipid peroxidation, and induction of foam cell formation (By similarity). Mediates the 7-oxo reduction of 7-oxolithocholate mainly to chenodeoxycholate, and to a lesser extent to ursodeoxycholate, both in its free form and when conjugated to glycine or taurine, providing a link between glucocorticoid activation and bile acid metabolism (By similarity). Catalyzes the synthesis of 7-beta-25-dihydroxycholesterol from 7-oxo-25-hydroxycholesterol in vitro, which acts as a ligand for the G-protein-coupled receptor (GPCR) Epstein-Barr virus-induced gene 2 (EBI2) and may thereby regulate immune cell migration (By similarity).
  Evidence for the pathway: by similarity
